Genes involved in skeletal muscle TLR‐ and insulin receptor signaling related to changes in plasma concentration of fetuin‐A and FFAs
Interaction between plasma fetuin‐A and free fatty acids predicts changes in insulin sensitivity in response to long‐term exercise. Sindre Lee, et al. Physiol Rep. 2017 Mar;5(5):e13183. PMC5350184, F3

Genes involved in skeletal muscle TLR‐ and insulin receptor signaling related to changes in plasma concentration of fetuin‐A and FFAs. (A) Genes involved in skeletal muscle TLR‐signaling correlated with plasma fetuin‐A levels. (B) Genes involved in skeletal muscle insulin receptor signaling correlated with plasma fetuin‐A levels. (C) Genes involved in skeletal muscle TLR‐signaling correlated with plasma FFAs levels. (D) Genes involved in skeletal muscle insulin receptor signaling correlated with plasma FFAs levels. (E) Genes involved in skeletal muscle TLR‐signaling correlated with the interaction between plasma concentration of fetuin‐A and FFAs. (F) Genes involved in skeletal muscle insulin receptor signaling correlated with the interaction between plasma concentration of fetuin‐A and FFAs. The relationship between gene expression and plasma fetuin‐A and FFAs levels was modeled using linear regression. The genes significantly predicted by the model were overlapped with KEGG, Reactome, and Biocarta pathways related to TLR‐ and insulin receptor signaling using a hypergeometric distribution, to test if the overlap was larger than expected by chance. The statistics and more details regarding the pathway analyses are presented in the legend to Table . Thinner lines indicate the strongest significance. “:” is the Wilkinson‐Rogers symbolic description of factorial models for analysis of variance indicating an interaction.

Possible Homo sapiens genes, matched automatically to the figure's text: CREB1, PDPK1, TAB3, PIK3CA, ATP6V1C1, TSC1, MAPK1, GRB10, MAPK11, EIF4EBP1, SOS1, RPS6KA3, PRKAB2, MEF2A, PRKAA2, PIK3R4, EEA1, PIK3R2, PPP2CB, RIPK2, TLR8, FGF18, TLR1, TICAM2, AKT2, TLR7, NRAS, IKBKE, IRAK4, CTSS, FGFR4
Possible Mus musculus genes, matched automatically to the figure's text: Creb1, Pdpk1, Tab3, Pik3ca, Atp6v1c1, Tsc1, Mapk1, Grb10, Mapk11, Eif4ebp1, Sos1, Rps6ka3, Prkab2, Mef2a, Prkaa2, Pik3r4, Eea1, Pik3r2, Ppp2cb, Ripk2, Tlr8, Fgf18, Tlr1, Ticam2, Akt2, Tlr7, Nras, Ikbke, Irak4, Ctss, Fgfr4
